An enzyme

Reaction:
- 3'-phosphoadenylyl sulfate + [heparan sulfate]-glucosamine = adenosine 3',5'-bisphosphate + [heparan sulfate]-glucosamine 3-sulfate

Reactions in KEGG:
- 3'-Phosphoadenylyl sulfate + [Heparan sulfate]-glucosamine <=> Adenosine 3',5'-bisphosphate + [Heparan sulfate]-glucosamine 3-sulfate (R05798)
- 3'-Phosphoadenylyl sulfate + Heparan sulfate containing L-iduronate 2-sulfate <=> Adenosine 3',5'-bisphosphate + 3-O-Sulfated heparan sulfate containing L-iduronate 2-sulfate (R13048)

Substrates:
- 3'-phosphoadenylyl sulfate; [heparan sulfate]-glucosamine

Products:
- adenosine 3',5'-bisphosphate; [heparan sulfate]-glucosamine 3-sulfate

Pathways:
- Glycosaminoglycan biosynthesis - heparan sulfate / heparin (map00534)

Name of this enzyme: [heparan sulfate]-glucosamine 3-sulfotransferase 3
EC 2.8.2.30
Class: Transferases > Transferring sulfur-containing groups > Sulfotransferases
Systematic name: 3'-phosphoadenylyl-sulfate:[heparan sulfate]-glucosamine 3-sulfonotransferase
Also called: 3'-phosphoadenylyl-sulfate:[heparan sulfate]-glucosamine 3-sulfotransferase

Comment:
- Two major substrates contain the tetrasaccharides: -> undetermined 2-sulfo-uronic acid-> GlcN2S-> IdoA2S-> GlcN*-> and -> undetermined 2-sulfo-uronic acid-> GlcN2S-> IdoA2S-> GlcN6S*-> (symbols as in 2-Carb-38) with modification of the N-unsubstituted glucosamine residue (shown with an asterisk) [1,4]. Modification of selected sequences containing N-sulfo-glucosamine residues cannot yet be excluded. The 3-O-sulfated heparan sulfate can be utilized by Herpes simplex virus type 1 as an entry receptor to infect the target cells [2]. There are two isozymes, known as 3-OST-3A and 3-OST-3B, which have identical catalytic domains but are encoded by different mammalian genes [3]. The specificity of this enzyme differs from that of the other [heparan sulfate]-glucosamine 3-sulfotransferases. It is inefficient at modifying precursors of the antithrombin binding site [in contrast to EC 2.8.2.23 ([heparan sulfate]-glucosamine 3-sulfotransferase 1)] and it does not modify glucosamine preceded by GlcA2S [unlike EC 2.8.2.29 ([heparan sulfate]-glucosamine 3-sulfotransferase 2)].

Orthologs:
- [heparan sulfate]-glucosamine 3-sulfotransferase 3 (HS3ST3, K07809): human HS3ST3B1, HS3ST3A1

History:
- EC 2.8.2.30 created 2001

References:
- Liu J et al. Heparan sulfate D-glucosaminyl 3-O-sulfotransferase-3A sulfates N-unsubstituted glucosamine residues. J Biol Chem 274:38155-62 (1999) PMID:10608887
- Shukla D et al. A novel role for 3-O-sulfated heparan sulfate in herpes simplex virus 1 entry. Cell 99:13-22 (1999) PMID:10520990
- Shworak NW et al. Multiple isoforms of heparan sulfate D-glucosaminyl 3-O-sulfotransferase. Isolation, characterization, and expression of human cdnas and identification of distinct genomic loci. J Biol Chem 274:5170-84 (1999) PMID:9988767
- Liu J et al. Expression of heparan sulfate D-glucosaminyl 3-O-sulfotransferase isoforms reveals novel substrate specificities. J Biol Chem 274:5185-92 (1999) PMID:9988768
